nucleus-vacuole junction protein 1
KEGG ortholog K22264
Symbol: NVJ1

Functional classification
KEGG Orthology (KO) > Brite Hierarchies > Protein families: genetic information processing > Membrane trafficking
Membrane trafficking > Autophagy > Other autophagy associated proteins > Micronucleophagy

Genes in model organisms
Saccharomyces cerevisiae (budding yeast): NVJ1

References
Pan X et al. Nucleus-vacuole junctions in Saccharomyces cerevisiae are formed through the direct interaction of Vac8p with Nvj1p. Mol Biol Cell 11:2445-57 (2000) PMID:10888680
